Relations of Homo sapiens RABL6 in Comparative Toxicogenomics Database, through Pathway Commons
Gene-to-gene relations here were derived automatically, often by joining two papers through a shared chemical. They need not mean that one gene acts on the other.

RABL6 has its expression controlled by FGF2 [PMID 37664457].
RABL6 has its state changed by OGA.
RABL6 is affected by Arsenic [PMID 25304211]; Bisphenol B [PMID 34186270]; Copper [PMID 20971185]; FR900359 [PMID 37730182]; N-benzyloxycarbonyl-L-leucyl-L-leucyl-L-leucinal [PMID 31806706]; aflatoxin B1 [PMID 30157460]; biochanin A [PMID 12111696]; bisphenol A [PMID 32981897]; bisphenol F [PMID 34186270]; butanal [PMID 26079696]; caffeine [PMID 35688186]; carbamazepine [PMID 25979313]; copper(II) sulfate [PMID 19549813]; coumarin [PMID 35688186]; cyclosporin A [PMID 25562108]; doxorubicin [PMID 29803840]; enzyme inhibitor [PMID 23301498]; formaldehyde [PMID 23649840]; ivermectin [PMID 32959892]; lead(0) [PMID 28903495]; ozone [PMID 35430440]; perfluorohexanesulfonic acid [PMID 25812627]; perfluorononanoic acid [PMID 25812627]; perfluorooctane-1-sulfonic acid [PMID 25812627]; perfluorooctanoic acid [PMID 25812627].
RABL6 is affected by vorinostat [PMID 27188386].